# rbsR regulon

Organism: Corynebacterium glutamicum ATCC 13032
Source: Abasy Atlas

Repressed targets (10):
- cg1545, major facilitator superfamily permease: strong evidence
- rbsA (cg1411), ABC-type sugar (aldose) transport system, ATPase component: strong evidence
- rbsC (cg1412), ribose/xylose/arabinose/galactoside ABC-type transporter permease: strong evidence
- rbsD (cg1414), D-ribose pyranase: strong evidence
- cg1413, sugar-binding protein: strong evidence
- cg2554, ribokinase: strong evidence
- cg1546, ribokinase: strong evidence
- rbsR (cg1410), LacI family transcriptional regulator: strong evidence
- uriR (cg1547), LacI family transcriptional regulator: strong evidence
- cg1543, inosine-uridine preferring nucleoside hydrolase: strong evidence

Regulator gene: cg1410
